iPC815: Cysteine Metabolism
Organism: Yersinia pestis CO92
13 reactions and 20 genes.

1. Alanyl aminopeptidase (cys-gly) (AMPTASECG), EC 3.4.11.2, 3.4.13.18, 3.4.11.23, 3.4.11.1, 3.4.13.-
   Cys Gly + H2O → L-Cysteine + Glycine  (cytosol)
   Genes: pepD or pepA or pepB or pepN

2. Cysteine Desulfhydrase (CYSDS), EC 4.4.1.28, 4.4.1.8, 4.4.1.1
   L-Cysteine + H2O → Hydrogen sulfide + Ammonium + Pyruvate  (cytosol)
   Genes: YPO_RS10210

3. Cysteine synthase (CYSS), EC 2.5.1.47, 2.5.1.65
   O-Acetyl-L-serine + Hydrogen sulfide → Acetate + L-Cysteine + H+  (cytosol)
   Genes: cysM

4. Cysteine desulfurase (CYSDSF)
   L-Cysteine ⇌ L-Alanine + Sulfur  (cytosol)
   Genes: YPO_RS15450

5. D-cysteine desulfhydrase (CYSDDS), EC 4.4.1.15
   D-Cysteine + H2O → Hydrogen sulfide + Ammonium + Pyruvate  (cytosol)
   Genes: YPO_RS10210

6. L-cysteine sulfinic acid desulfurase (CYSSADS), EC 4.1.1.12, 4.4.1.1
   3-Sulfino-L-alanine + 2 H+ → L-Alanine + Sulfur dioxide  (cytosol)
   Genes: csdA

7. 3-mercaptopyruvate sulfurtransferase (MCPST), EC 2.8.1.2
   Hydrogen cyanide + Mercaptopyruvate → H+ + Pyruvate + Thiocyanate  (cytosol)
   Genes: sseA

8. Sulfate adenyltransferase (SADT2), EC 2.7.7.4
   ATP + GTP + H2O + Sulfate → Adenosine 5'-phosphosulfate + GDP + Phosphate + Diphosphate  (cytosol)
   Genes: cysN and cysD

9. Adenylyl-sulfate kinase (ADSK), EC 2.7.1.25
   Adenosine 5'-phosphosulfate + ATP → ADP + H+ + 3'-Phosphoadenylyl sulfate  (cytosol)
   Genes: cysC

10. Phosphoadenylyl-sulfate reductase (thioredoxin) (PAPSR), EC 1.8.4.8
   3'-Phosphoadenylyl sulfate + Reduced thioredoxin → 2 H+ + Adenosine 3',5'-bisphosphate + Sulfite + Oxidized thioredoxin  (cytosol)
   Genes: trxC or trxA

11. Sulfite reductase (NADPH2) (SULR), EC 1.8.1.2
   5 H+ + 3 NADPH + Sulfite → 3 H2O + Hydrogen sulfide + 3 NADP+  (cytosol)
   Genes: cysI and cysJ

12. Phosphoadenylyl-sulfate reductase (glutaredoxin) (PAPSR2), EC 1.8.4.8
   Glutaredoxin (reduced) + 3'-Phosphoadenylyl sulfate → Glutaredoxin (oxidized) + 2 H+ + Adenosine 3',5'-bisphosphate + Sulfite  (cytosol)
   Genes: YPO_RS07615 or YPO_RS12910 or grxC

13. Serine O-acetyltransferase (SERAT), EC 2.3.1.30
   Acetyl-CoA + L-Serine ⇌ O-Acetyl-L-serine + CoA  (cytosol)
   Genes: cysE